Reaction: UDP-L-arabinose <-> UDP-D-xylose (SABIO-RK)

Acer pseudoplatanus: UDP-arabinose 4-epimerase (EC 5.1.3.5). Source: Changes in enzymic activities of nucleoside diphosphate sugar interconversions during differentiation of cambium to xylem in sycamore and poplar (PMID 192218).
  - UDP-D-xylose => UDP-L-arabinose; tissue cambium; rate law Michaelis-Menten; pH 8, 30 °C; Km(UDP-D-xylose) 0.00016 M, concentration(unknown compound) 3.75 mg/ml, concentration(UDP-D-xylose) 2.5e-05 to 0.00125 M